Pathway figure: Nucleotide-binding oligomerization domain (NOD)-like receptor (NLR) family apoptosis inhibitory protein (NAIP)-NLR family caspase recruitment domain-containing protein 4 (NLRC4) inflammasome-mediated PANoptosis, inflammatory cell death
Paper: Advances in Understanding Activation and Function of the NLRC4 Inflammasome. Balamurugan Sundaram, et al. Int J Mol Sci. 2021 Feb;22(3):1048. PMC7864484, F2
Possible Homo sapiens genes, matched automatically to the figure's text: NLRC4, IRF8, CASP8, CASP1, GSDMD, CASP7, CASP3, MLKL

Caption: Mechanism of nucleotide-binding oligomerization domain (NOD)-like receptor (NLR) family apoptosis inhibitory protein (NAIP)-NLR family caspase recruitment domain-containing protein 4 (NLRC4) inflammasome-mediated PANoptosis, inflammatory cell death. Ligands from Gram-negative bacteria such as needle and inner rod protein of the Type 3 secretion system (T3SS) can be detected by murine NAIP1 and NAIP2, respectively, whereas flagellin can be detected by murine NAIP5/NAIP6. The single human NAIP (hNAIP) detects all the T3SS proteins such as needle, inner rod protein, and flagellin. After detecting T3SS proteins, NAIP associates with NLRC4 to induce activation of the NAIP/NLRC4 inflammasome. This activation results in inflammasome assembly and the cleavage and activation of caspase-1 (CASP1). Activated CASP1 triggers gasdermin D (GSDMD)-mediated pyroptosis. NLRC4 also activates caspase-8 (CASP8), which goes on to activate caspase-3/-7 (CASP3/7) to trigger apoptosis. Activation of the necroptotic pathway has also been observed during S. Typhimurium infection; this may occur through inhibition of CASP8. NAIPs are transcriptionally induced by interferon regulatory factor 8 (IRF8).
